Truncated inactive ribonuclease PH (Inactive ribonuclease PH, rph, UniProt P0CG19)

Organism: Escherichia coli K-12
EC: 2.7.7.56

Reactions it takes part in:
pseudo => Truncated inactive ribonuclease PH

Function:
Cell cycle control, cell division, chromosome partitioning. Phosphorolytic exoribonuclease that removes nucleotide residues following the -CCA terminus of tRNA and adds nucleotides to the ends of RNA molecules by using nucleoside diphosphates as substrates. Also acts to regulate the attenuation of pyrE.